A biochemical reaction

## Equation
Ester + H2O <=> Alcohol + Carboxylate

## Compounds
  H2O (C00001, H2O)
  Carboxylate (C00060, CO2R)
  Alcohol (C00069, HOR)
  Ester (C02391, CO2R2)

## Substrate-product pairs
  Alcohol / Ester (RC00339)
  Carboxylate / Ester (RC00342)

Name of this reaction: Carboxylic-ester hydrolase
KEGG reaction R00630

## Enzymes
  carboxylesterase (EC 3.1.1.1)

## Comment
  general reaction

## Cross-references
  RHEA: 21167
